Pathway figure: MiRNAs involved in the regulation of the IGF-1/Akt pathway and myostatin signaling
Paper: Role of microRNAs in skeletal muscle hypertrophy. Keisuke Hitachi, et al. Front Physiol. 2013;4:408. PMC3893574, F1
Automatic matches of the figure's words to Homo sapiens gene names (unchecked): IGF1, MIR208A, IGF1R, IRS1, SMAD3, PTEN, MTOR

Caption: Schematic representation of miRNAs involved in the regulation of the IGF-1/Akt pathway and myostatin signaling. IGF-1 increases the activity of Akt protein. This activation of Akt is attenuated by PTEN. The activated state of Akt stimulates protein synthesis through mTOR. Akt also inhibits protein degradation by suppressing the activity of GSK3β and FoxO1, which induces protein degradation by activating the expression of MuRF1 and Atrogin1. Therefore, the IGF-1/Akt pathway induces skeletal muscle hypertrophy. Recent studies have shown that miR-1, miR-133, miR-206, and miR-128a negatively regulate the IGF-1/Akt pathway by targeting positive regulators of the IGF-1/Akt pathway (IGF-1, IGF-1R, IRS1, HSP70, or p70S6K), while miR-29, miR-486, and miR-23a positively regulate this pathway by targeting negative regulators (PTEN, FoxO1, MuRF1, or Atrogin1). In contrast to the IGF-1/Akt pathway, myostatin signaling is a negative regulator of skeletal muscle mass. Myostatin activates Smad3 protein and may inhibit protein synthesis by repressing the transcription of miR-486 and miR-29, which target PTEN and FoxO1 proteins. Conversely, myostatin expression is regulated by miR-27a/b, miR-208a/b, and miR-499. Red lines indicate the inhibitory function of miRNAs identified in skeletal muscle, while red-dashed lines represent the inhibitory function of miRNAs identified in cardiac muscle and cultured cells.
